# LAR_1807 - Lactobacillaceae

Organism: Lactobacillaceae
Source: RegPrecise 3
Regulator type: Transcription factor
Genomes: Leuconostoc mesenteroides subsp. mesenteroides ATCC 8293 (2 genes); Lactobacillus reuteri JCM 1112 (2 genes)
Most common sites: AAATTATAT-(3)-ATACAATTT, AAATTGTAT-(3)-ATATAATTT, ATATTGTAA-(3)-ATACAATTA, TAATTGTAT-(3)-TTACAATAT

Regulated gene orthologs, most conserved first:
- LAR_1807 (Transcriptional regulator, GntR family domain / Aspartate aminotransferase (EC 2.6.1.1)): 2 of 2 genomes (LEUM_1893, LAR_1807)
- azlC (Branched-chain amino acid transport protein azlC): 1 of 2 genomes (LAR_1806)

Regulator family: GntR/MocR
